MNXR195525: D-octopine dehydrogenase

Reaction: D-octopine (MNXM1368994) + NADP(+) (MNXM5) + H2O (WATER) = H(+) (MNXM1) + pyruvate (MNXM23) + NADPH (MNXM738702) + L-arginine (MNXM739527)
Mass and charge balanced.

The same reaction in each source database:
- ModelSEED rxn10869 (D-octopine dehydrogenase; OCTD): H2O + NADP + Octopine = NADPH + Pyruvate + L-Arginine + H+
